MppC, NAD(P)H-dependent oxidoreductase (MITE MITE0000274; uniprot R9UQ88, genpept AGN71608.1)

Organism: Monascus pilosus
Cluster: ankaflavin, monascin, rubropunctatine, monascorubrin (MIBiG BGC0000027)
Cofactors: NAD, NADP
NAD(P)H-dependent oxidoreductase

Reaction 1: reduction. proposed reduction and isomerization - NAD(P)H-dependent oxidoreductase
  *CCCCC(=O)CC(=O)O[C@]1(C)C(=O)C=C2C=C(/C=C/C)OC=C2C1=O => *CCCCC(=O)CC(=O)O[C@]1(C)C(=O)C=C2C=C(C=CC)OCC2C1=O (MppC induces a structural change in the pyranoquinone structure, likely by a redox-sequence or double bond migration,  making C-5 a better electron acceptor MppC activity determines the regioselectivity of the spontaneous Knoevenagel condensation.) [intermediate]
  reaction SMARTS: [*,H]-[#6]-[#6]-[#6]-[#6]-[#6](-[#6]-[#6](-[#8]-[#6@]1(-[#6](=[#8])-[#6]2-[#6](-[#6]=[#6](-[#8]-[#6]=2)-[#6]=[#6]-[#6])=[#6]-[#6]-1=[#8])/[#6])=[#8])=[#8]>>[*,H]-[#6]-[#6]-[#6]-[#6]-[#6](=[#8])-[#6]-[#6](=[#8])-[#8]-[#6@]1(/[#6])-[#6](=[#8])-[#6]=[#6]2-[#6]=[#6](-[#6]=[#6]-[#6])-[#8]-[#6]-[#6]-2-[#6]-1=[#8]
  evidence: Inference from genomic data and chemical structure, Knock-out studies; doi:10.1039/C4RA11713A

References: doi:10.1039/C4RA11713A, doi:10.1039/C7SC00475C